1-O-(9Z-octadecenyl)-sn-glycero-3-phosphate + (5Z,8Z,11Z,14Z)-eicosatetraenoyl-CoA = 1-O-(9Z-octadecenyl)-2-(5Z,8Z,11Z,14Z-eicosatetraenoyl)-sn-glycero-3-phosphate + CoA
Rhea reaction RHEA:45404

Left side:
- 1-O-(9Z-octadecenyl)-sn-glycero-3-phosphate [1-oleyl-sn-glycero-3-phosphate(2−)]: CHEBI:78402; formula C21H41O6P, charge -2; SMILES CCCCCCCC/C=C\CCCCCCCCOC[C@@H](O)COP(=O)([O-])[O-]
- (5Z,8Z,11Z,14Z)-eicosatetraenoyl-CoA [arachidonoyl-CoA(4−)]: CHEBI:57368; formula C41H62N7O17P3S, charge -4; SMILES CCCCC/C=C\C/C=C\C/C=C\C/C=C\CCCC(=O)SCCNC(=O)CCNC(=O)[C@H](O)C(C)(C)COP(=O)([O-])OP(=O)([O-])OC[C@H]1O[C@@H](n2cnc3c(N)ncnc32)[C@H](O)[C@@H]1OP(=O)([O-])[O-]
Right side:
- 1-O-(9Z-octadecenyl)-2-(5Z,8Z,11Z,14Z-eicosatetraenoyl)-sn-glycero-3-phosphate [1-(9Z-octadecenyl)-2-arachidonoyl-sn-glycero-3-phosphate(2−)]: CHEBI:85231; formula C41H71O7P, charge -2; SMILES CCCCC/C=C\C/C=C\C/C=C\C/C=C\CCCC(=O)O[C@H](COCCCCCCCC/C=C\CCCCCCCC)COP(=O)([O-])[O-]
- CoA [coenzyme A(4−)]: CHEBI:57287; formula C21H32N7O16P3S, charge -4; SMILES CC(C)(COP(=O)([O-])OP(=O)([O-])OC[C@H]1O[C@@H](n2cnc3c(N)ncnc32)[C@H](O)[C@@H]1OP(=O)([O-])[O-])[C@@H](O)C(=O)NCCC(=O)NCCS
Reaction SMILES (left to right): CCCCCCCC/C=C\CCCCCCCCOC[C@@H](O)COP(=O)([O-])[O-].CCCCC/C=C\C/C=C\C/C=C\C/C=C\CCCC(=O)SCCNC(=O)CCNC(=O)[C@H](O)C(C)(C)COP(=O)([O-])OP(=O)([O-])OC[C@H]1O[C@@H](N2C=NC3=C2N=CN=C3N)[C@H](O)[C@@H]1OP(=O)([O-])[O-]>>CCCCC/C=C\C/C=C\C/C=C\C/C=C\CCCC(=O)O[C@H](COCCCCCCCC/C=C\CCCCCCCC)COP(=O)([O-])[O-].CC(C)(COP(=O)([O-])OP(=O)([O-])OC[C@H]1O[C@@H](N2C=NC3=C2N=CN=C3N)[C@H](O)[C@@H]1OP(=O)([O-])[O-])[C@@H](O)C(=O)NCCC(=O)NCCS
Status: approved, chemically balanced.

Enzymes curated in Swiss-Prot (3 proteins, 3 organisms):
- Mus musculus (Mouse): Agpat3, 1-acyl-sn-glycerol-3-phosphate acyltransferase gamma (Q9D517; physiological direction left-to-right; experimental; PMID:19114731)
- Homo sapiens (Human): AGPAT3, 1-acyl-sn-glycerol-3-phosphate acyltransferase gamma (Q9NRZ7; physiological direction left-to-right; by similarity)
- Pongo abelii (Sumatran orangutan) (Pongo pygmaeus abelii): AGPAT3, 1-acyl-sn-glycerol-3-phosphate acyltransferase gamma (Q5RA57; physiological direction left-to-right; by similarity)

Literature: PMID:19114731
